Organism: Bacillus anthracis (strain A0248)

Member: Anhydro-N-acetylmuramic acid kinase, gene anmK (BAA_2522), UniProt C3PA65, EC 2.7.1.170
  1,6-anhydro-N-acetyl-beta-muramate + ATP + H2O = N-acetyl-D-muramate 6-phosphate + ADP + H(+) [RHEA:24952]
  Evidence for the pathway: by sequence model

Pathway: 1,6-anhydro-N-acetylmuramate degradation (amino-sugar metabolism) in Bacillus anthracis (strain A0248).
